Pathway figure: Metabolic alterations of PPP flux in response to oxidative stress and genotoxic stress
Paper: Regulation of the pentose phosphate pathway in cancer. Peng Jiang, et al. Protein Cell. 2014 Aug;5(8):592-602. PMC4112277, Figure 4

Caption: Metabolic alterations of PPP flux in response to oxidative stress and genotoxic stress. Oxidative stresses reprogram PPP by oncogenic regulation through activation of TAp73 or HSP27, or by metabolic alteration of glycolysis to build up the glycolytic intermediates
